Relations of Homo sapiens FAM209B in Comparative Toxicogenomics Database, through Pathway Commons

FAM209B is affected by Lactic Acid [PMID 30851411]; N(alpha)-methyl-L-tryptophan [PMID 31054353]; benzo[a]pyrene [PMID 27901495]; bisphenol A [PMID 31715268]; cadmium atom [PMID 24376830]; cisplatin [PMID 27392435]; copper(II) sulfate [PMID 19549813]; lead(0) [PMID 19921347]; paracetamol [PMID 26690555]; pentanal [PMID 26079696]; quercetin [PMID 21632981]; sunitinib [PMID 31533062].